Melibiose + H2O <=> D-Galactose + D-Glucose
KEGG reaction R06091

Equation
Melibiose + H2O <=> D-Galactose + D-Glucose

Compounds
- H2O (C00001, H2O)
- D-Glucose (C00031, C6H12O6)
- D-Galactose (C00124, C6H12O6)

Enzymes
- alpha-galactosidase (EC 3.2.1.22)

Orthologs
- alpha-galactosidase (GLA, K01189): human GLA
- alpha-galactosidase (melA, K07406): E. coli melA
- alpha-galactosidase (galA, rafA, K07407): Arabidopsis AT3G56310, AGAL2, AGAL1

Comment
- Same as: R01101
